Protein: Ephb2 (Eph receptor B2)
Organism: Mus musculus
Source: PhosphoSitePlus regulatory sites
Protein type: EC 2.7.10.1; KINASE; Kinase, protein; Membrane protein, integral; Protein kinase, TK; Protein kinase, tyrosine (receptor); Tumor suppressor
UniProt: P54763

Modified sites with a known effect (5):
- Y504 phosphorylation: GLKAGAIyVFQVRAR | domain fn3 | function: molecular association, regulation; intracellular localization | protein binding: NMDAR1 (induced) | note: cell surface,retain NMDARs to spine synapse, pathological pain, mechanical hypersensitivity | PMID 28719605
- Y596 phosphorylation: MTPGMKIyIDPFTYE | domain EphA2_TM | function: molecular association, regulation; enzymatic activity, induced | process: cytoskeletal reorganization; cell adhesion, altered | protein binding: NMDAR1 (induced); RASA1 (induced); Src iso1 (induced) | note: in vitro | PMID 10644995; 10848605; 11136979; 16977320
- Y602 phosphorylation: IYIDPFTyEDPNEAV | domain EphA2_TM | function: molecular association, regulation; enzymatic activity, induced | process: cytoskeletal reorganization; cell adhesion, altered | protein binding: NMDAR1 (induced); RASA1 (induced); Src iso1 (induced) | note: in vitro | PMID 10644995; 10848605; 11136979; 16977320
- Y742 phosphorylation: KYLADMNyVHRDLAA | domain PK_Tyr_Ser-Thr | function: protein conformation | note: modulates conformation of the activation section of EphB2 (residues Y604-Y610) | PMID 16977320
- Y930 phosphorylation: EAIKMGQyKESFANA | domain SAM_1 | function: molecular association, regulation | protein binding: GRB10 (induced) | note: necessary for binding to Grb10 SH2, but not Grb2. | PMID 8798570
